Category: lgr glycoprotein hormones relaxin like 7tm a
Organism: Homo sapiens
Source: HPMR, functional category of intercellular communication
Parent category: receptor

Members (8):
FSHR, LGR4, LGR5, LGR6, LHCGR, RXFP1, RXFP2, TSHR